chitin degradation I (archaea)

Organisms with evidence: Thermococcus kodakarensis KOD1, Escherichia coli str. K-12 substr. MG1655, Acetivibrio thermocellus ATCC 27405, Nepenthes rafflesiana, Vibrio cholerae 569B, Nepenthes alata, Serratia marcescens, Arabidopsis thaliana, Colletotrichum lindemuthianum, Streptococcus sanguinis, Giardia duodenalis
Source: MetaCyc
The source copy stores no step order; order and directions below are inferred from shared metabolites.

Identifier: PWY-6855
Synonyms: chitin degradation (archaea)
Pathway class: Chitin Degradation
Expected taxonomic range: Archaea
Key reactions: glucosamine-6-phosphate deaminase; N,N'-diacetylchitobiose deacetylase

Reaction steps:
1. chitin + H2O => 2 chitodextrin (EC 3.2.1.14; 3.2.1.14-RXN)
   enzyme: chitinase, gene not recorded (protein chitinase C1); inhibited by allosamidin
   enzyme: endo-chitinase [Thermococcus kodakarensis], encoded by chiA (Q9UWR7); located in extracellular space
   enzyme: endochitinase [Escherichia coli], encoded by chiA (b3338); located in extracellular space, periplasm (sensu Gram-negative Bacteria)
   enzyme: endochitinase [Clostridium thermocellum], encoded by chiA (A3DC30)
   enzyme: acidic endochitinase [Nepenthes rafflesiana], encoded by Chit1 (Q06SN0); located in extracellular space
   enzyme: endochitinase [Vibrio cholerae], encoded by chiA (Q9ZFP7); located in extracellular space
   enzyme: endochitinase [Nepenthes alata], encoded by CHIT1 (A9ZMK1)
   enzyme: endo-chitinase [Serratia marcescens], encoded by chiC
2. a chitodextrin + H2O => 2 N,N'-diacetylchitobiose (EC 3.2.1.200; RXN-12309)
   enzyme: chitodextrinase (non-reducing end) [Arabidopsis thaliana], encoded by CHIC (At4g19810); located in cell wall (sensu Viridiplantae)
   enzyme: chitodextrinase (non-reducing end) [Thermococcus kodakarensis], encoded by chiA (Q9UWR7); located in extracellular space
   enzyme: chitodextrinase (non-reducing end) [Serratia marcescens], encoded by chiB (P11797); located in extracellular space
3. N,N'-diacetylchitobiose + H2O => β-D-glucosaminyl-(1→4)-N-acetyl-D-glucosamine + acetate (EC 3.5.1.136; RXN-12543)
   enzyme: N,N'-diacetylchitobiose deacetylase [Glomerella lindemuthiana], encoded by cda (Q6DWK3); located in extracellular space
   enzyme: N,N'-diacetylchitobiose deacetylase [Thermococcus kodakarensis], encoded by dac (TK1764)
4. β-D-glucosaminyl-(1→4)-N-acetyl-D-glucosamine + H2O => N-acetyl-D-glucosamine + D-glucosamine (EC 3.2.1.-; RXN-12544)
   enzyme: 2-acetamido-4-O-(2-amino-2-deoxy-β-D-glucopyranosyl)-2-deoxy-D-glucose exo-β-D-glucosaminidase [Thermococcus kodakarensis], encoded by glmA (TK1754)
5. H2O + N-acetyl-D-glucosamine <=> D-glucosamine + acetate (EC 3.5.1.33; N-ACETYLGLUCOSAMINE-DEACETYLASE-RXN)
   enzyme: N-acetyl-D-glucosamine deacetylase [Thermococcus kodakarensis], encoded by dac (TK1764)
6. D-glucosamine + ADP => D-glucosamine 6-phosphate + AMP + H+ (EC 2.7.1.147; RXN-12545)
   enzyme: ADP-dependent D-glucosamine kinase [Thermococcus kodakarensis], encoded by glkA (TK1110)
   follows step 4
7. D-glucosamine 6-phosphate + H2O <=> β-D-fructofuranose 6-phosphate + ammonium (EC 3.5.99.6; GLUCOSAMINE-6-P-DEAMIN-RXN)
   enzyme: glucosamine-6-phosphate deaminase [Escherichia coli], encoded by nagB (b0678); activated by N-acetyl-D-glucosamine 6-phosphate (allosteric), URIDYLYL-PII (allosteric), putative N-acetylmannosamine-6-phosphate epimerase (allosteric), PTSH-MONOMER (allosteric); inhibited by 2-deoxy-2-amino glucitol-6-phosphate (competitive); located in cytosol
   enzyme: glucosamine-6-phosphate deaminase [Streptococcus sanguinis], encoded by nagB (SSA_0746)
   enzyme: glucosamine-6-phosphate deaminase [Thermococcus kodakarensis], encoded by glmD (TK1755)
   enzyme: glucosamine 6-phosphate isomerase [Giardia intestinalis], encoded by GPI1 (O97439); inhibited by 2-deoxy-2-amino glucitol-6-phosphate (competitive), N-ethylmaleimide, iodoacetamide; located in cytosol

Genes (13): chiA, Chit1, CHIT1, chiC, CHIC, chiB, cda, dac, glmA, glkA, nagB, glmD, GPI1
